Alpha-ribazole biosynthesis in Nitratidesulfovibrio vulgaris (strain DP4) (Desulfovibrio vulgaris)

Class: Nucleoside biosynthesis

Sub-pathway: alpha-ribazole from 5,6-dimethylbenzimidazole
Step 1 of 2: Nicotinate-nucleotide--dimethylbenzimidazole phosphoribosyltransferase, gene cobT (Dvul_0111), UniProt A1V9L9, EC 2.4.2.21
  5,6-dimethylbenzimidazole + nicotinate beta-D-ribonucleotide = alpha-ribazole 5'-phosphate + nicotinate + H(+) [RHEA:11196]
  Evidence for the pathway: by sequence model
